Peptidoglycan biosynthesis in an organism that the file does not name
Subsystem of OptFlux repository model iAP358, a genome-scale metabolic model of an organism that the file does not name. It holds 11 reactions.

reaction | equation | compartment | EC | gene rule | PMID
bacA_1: bacA | ATP + undecaprenol ⇌ ADP + undecaprenyl phosphate | cytoplasm | - | - | -
mraY_1: mraY | undecaprenyl phosphate + UDP-N-acetylmuramoyl-L-alanyl-D-glutamyl-L-lysyl-D-alanyl-D-alanine → N-acetylmuramoyl-L-alanyl-D-glutamyl-L-lysyl-D-alanyl-D-alanine-diphosphoundecaprenol + UMP | cytoplasm | - | - | -
murG_1: murG | N-acetylmuramoyl-L-alanyl-D-glutamyl-L-lysyl-D-alanyl-D-alanine-diphosphoundecaprenol + UDP-N-acetyl-D-glucosamine → N-acetylmuramoyl-(N-acetyl-D-glucosamine)-L-alanyl-D-glutamyl-L-lysyl-D-alanyl-D-alanine-diphosphoundecaprenol + UDP | cytoplasm | - | - | -
lump_1: lump | N-acetylmuramoyl-(N-acetyl-D-glucosamine)-L-alanyl-D-glutamyl-L-lysyl-D-alanyl-D-alanine-diphosphoundecaprenol + D-aspartate → undecaprenyl diphosphate + PG + L-alanine | cytoplasm | - | - | -
murC_1: murC | ATP + UDP-N-acetylmuramate + L-alanine → ADP + H2O + UDP-N-acetylmuramoyl-L-alanine + phosphate | cytoplasm | - | - | -
murD_1: murD | ATP + UDP-N-acetylmuramoyl-L-alanine + D-glutamate → ADP + H2O + phosphate + UDP-N-acetylmuramoyl-L-alanyl-D-glutamate | cytoplasm | - | - | -
murE_1: murE | L-lysine + ATP + UDP-N-acetylmuramoyl-L-alanyl-D-glutamate → ADP + H2O + UDP-N-acetylmuramoyl-L-alanyl-D-glutamyl-L-lysine + phosphate | cytoplasm | - | - | -
murF_1: murF | ATP + D-alanyl-D-alanine + UDP-N-acetylmuramoyl-L-alanyl-D-glutamyl-L-lysine → ADP + H2O + UDP-N-acetylmuramoyl-L-alanyl-D-glutamyl-L-lysyl-D-alanyl-D-alanine + phosphate | cytoplasm | - | - | -
unk_42: unk | undecaprenyl diphosphate + H2O → undecaprenyl phosphate + phosphate | cytoplasm | - | - | -
murI_1: murI | L-glutamate ⇌ D-glutamate | cytoplasm | - | - | -
ddl_1: ddl | ATP + 2 D-alanine → ADP + D-alanyl-D-alanine + phosphate | cytoplasm | - | - | -